ZNF92: pathway-derived functional interactions
Reactome functional interaction network. Organism: Homo sapiens.

ZNF92 is acted on by [expression control] NFYA, NFYB.